# MAP4K2
Organism: Homo sapiens
Identifier: Q12851
Protein name: Mitogen-activated protein kinase kinase kinase kinase 2

Regulation collected from pathway and interaction resources:
1. MAP4K2 (Mitogen-activated protein kinase kinase kinase kinase 2) activates MAP4K2 [NetPath, SIGNOR; PMID 9712898, 37595580]
2. TRAF2 (TNF receptor-associated factor 2) activates MAP4K2 [HPRD, KEGG, NetPath, SIGNOR, SPIKE, Wang; PMID 9712898, 16713569]
3. MAPK8IP1 (C-Jun-amino-terminal kinase-interacting protein 1) inhibits MAP4K2 [SIGNOR; PMID 10702297]
4. Signalling regulators without a cited paper, each activates MAP4K2: AKT1, CDC42 [Cui2007, Wang]; CASP2, CRADD, CSNK2A1, RAC1, RIPK1, TANK, TNF, TNFRSF1A, TRADD [Wang]; CD40LG, SCYL1 [KEGG]; MAPK14 [PhosphoNetworks, Wang]
5. FOXP3 (Forkhead box protein P3) regulates transcription of MAP4K2 [HTRIdb; PMID 20554955]
6. Small molecules without a cited paper, each acts on MAP4K2: 25141092, 5330286 [CancerDrugsDB]
7. Phosphorylation at Ser170 by MAP4K2 [SIGNOR; PMID 37595580]

Intercellular roles and location: intracellular, plasma membrane, receptor
SIGNOR pathways: SAPK/JNK Signaling
NetPath pathways: Tumor necrosis factor (TNF) alpha
SignaLink pathways: Receptor tyrosine kinase